MNXR180397: Glyceraldehyde-3-phosphate dehydrogenase (NADP+) (phosphorylating).

Reaction: D-glyceraldehyde 3-phosphate (MNXM1372045) + NADP(+) (MNXM5) + phosphate (MNXM9) = 1,3 Bisphosphoglycerate (MNXM177374) + NADPH (MNXM738702)
Not balanced or not checked.
EC numbers: 1.2.1.13 (glyceraldehyde-3-phosphate dehydrogenase (NADP(+)) (phosphorylating))

The same reaction in each source database:
- ModelSEED rxn33876 (Glyceraldehyde-3-phosphate dehydrogenase (NADP+) (phosphorylating).; JM_Cre_129): NADP + Phosphate + Glyceraldehyde3-phosphate = NADPH + H+ + 1,3 Bisphosphoglycerate
